hydroxyalbendazole (cpd32322) in ModelSEED biochemistry

formula C12H15N3O3S, charge 0, mass 281.329; SMILES COC(=O)Nc1nc2cc(SCCCO)ccc2[nH]1; InChIKey BPWSOQXIMDMJHB-UHFFFAOYSA-N

Synonyms: methyl [5-(3-hydroxypropylsulfanyl)-1H-benzimidazol-2-yl]carbamate; methyl {5-[(3-hydroxypropyl)sulfanyl]-1H-benzimidazol-2-yl}carbamate

MetaCyc CPD-20523; ChEBI 140182

Formed in:
- O2 + Albendazole + Reduced flavin <=> H2O + H+ + Flavin + hydroxyalbendazole (rxn46177, EC 1.14.14.74)
- O2 + Albendazole + reduced [NADPH--hemoprotein reductase] <=> H2O + H+ + hydroxyalbendazole + oxidized [NADPH--hemoprotein reductase] (rxn54068)